Reaction: NADH (MNXM10) + H(+) (MNXM1) + (11R)-dihydroartemisinic aldehyde (MNXM9378) = (3R,6E)-nerolidol (MNXM4176) + NAD(+) (MNXM8)
Mass and charge balanced.

The same reaction in each source database:
- ModelSEED: NAD + (3R,6E)-Nerolidol = NADH + H+ + (11R)-dihydroartemisinic aldehyde

Names: alcohol dehydrogenase [NAD(P)+]; ALCOHOL-DEHYDROGENASE-NADP+-RXN.c.metaexp.CPD-7558_CPD-8843_NAD_NADH; alcohol dehydrogenase [NAD(P)]; alcohol:NAD(P)+ oxidoreductase; aldehyde reductase (NADPH/NADH); retinal reductase; alcohol dehydrogenase [NAD(P)(+)]
EC numbers: 1.1.1.71 (alcohol dehydrogenase [NAD(P)(+)])
Source identifiers: ModelSEED rxn36089
MetaNetX MNXR181422
